3-methylcatechol
Mus musculus, Comparative Toxicogenomics Database, MeSH C031136

Interactions in context:
- 3-methylcatechol inhibits the reaction [Lipopolysaccharides results in increased degradation of NFKBIA protein] (PMID 18499097)
- 3-methylcatechol inhibits the reaction [Lipopolysaccharides results in increased expression of NOS2 mRNA] (PMID 18499097)
- 3-methylcatechol inhibits the reaction [Lipopolysaccharides results in increased expression of NOS2 protein] (PMID 18499097)
- 3-methylcatechol inhibits the reaction [Lipopolysaccharides affects the localization of RELA protein] (PMID 18499097)
- 3-methylcatechol inhibits the reaction [Lipopolysaccharides results in increased expression of TNF mRNA] (PMID 18499097)
- 3-methylcatechol inhibits the reaction [Lipopolysaccharides results in increased expression of TNF protein] (PMID 18499097)
